Caption: Mechanism of rhubarb inhibiting endothelial injury in EA. hy926 cells induced by LPS.
Paper: Comparison of Three Species of Rhubarb in Inhibiting Vascular Endothelial Injury via Regulation of PI3K/AKT/NF-κB Signaling Pathway. Xin Li, et al. Oxid Med Cell Longev. 2022;2022:8979329. PMC8979719, F13
Pathway figure: Comparison of Three Species of Rhubarb in Inhibiting Vascular Endothelial Injury via Regulation of PI3K/AKT/NFKB Signaling Pathway
